cathepsin H
KEGG ortholog K01366
Symbol: CTSH
EC: 3.4.22.16

## Pathways
Lysosome (map04142)
Apoptosis (map04210)

## Diseases
Type 1 diabetes mellitus (H00408)

## Functional classification
KEGG Orthology (KO) > Brite Hierarchies > Protein families: metabolism > Peptidases and inhibitors
Enzymes > 3. Hydrolases > 3.4  Acting on peptide bonds (peptidases) > 3.4.22  Cysteine endopeptidases > 3.4.22.16  cathepsin H
Peptidases and inhibitors > Cysteine peptidases > Family C1: papain family

## Genes in model organisms
Homo sapiens (human): CTSH
Mus musculus (house mouse): Ctsh
Arabidopsis thaliana (thale cress): AT3G45310, ALP
Rattus norvegicus (rat): Ctsh
Danio rerio (zebrafish): ctsh
Oryza sativa japonica (Japanese rice): 4347180

## References
Popovic T et al. Rapid affinity chromatographic method for the isolation of human cathepsin H. J Chromatogr 615:243-9 (1993) PMID:8335702 [H.sapiens]
Lu WD et al. Cathepsin H functions as an aminopeptidase in secretory vesicles for production of enkephalin and galanin peptide neurotransmitters. J Neurochem 122:512-22 (2012) doi:10.1111/j.1471-4159.2012.07788.x
